# Acetylcysteine
KEGG compound C06809
Also called: N-Acetyl-L-cysteine

Properties
Formula: C5H9NO3S
Exact mass: 163.0303
Mol weight: 163.20

Reactions
2 3-Amino-4-hydroxybenzoate + Acetylcysteine + 2 Oxygen <=> Grixazone B + 4 H2O + CO2 (R10720, EC 1.10.3.15)

Comment
Same as: D00221

Cross-references
CAS: 616-91-1
PubChem: 9028
ChEBI: 28939
PDB-CCD: SC2[PDBj]
J-GLOBAL: J3.309J
